In macrophages, octanal activates OR6A2-mediated signaling via G-alpha-s ("stimulatory", activating adenylate cyclase), promoting NLRP3 inflammasome assembly (Human).
GO-CAM causal activity model. Organism: Homo sapiens.

Steps, upstream to downstream:
1. G protein-coupled receptor activity, enabled by OR6A2 [PMID 41570822]
   input: GNAS [PMID 41570822]
   occurs in: plasma membrane (part of macrophage) [PMID 41570822]
   part of: adenylate cyclase-activating G protein-coupled receptor signaling pathway (part of positive regulation of NLRP3 inflammasome complex assembly) [PMID 41570822]
   small-molecule activator (+): octanal
   directly positively regulates (+) step 2 (GNAS G protein activity) [PMID 37963465]
2. G protein activity, enabled by GNAS [PMID 17110384]
   occurs in: cytoplasmic side of plasma membrane (part of macrophage) [PMID 12135370]
   part of: adenylate cyclase-activating G protein-coupled receptor signaling pathway (part of positive regulation of NLRP3 inflammasome complex assembly) [PMID 39884271]
   directly positively regulates (+) step 3 (ADCY6 adenylate cyclase activity) [PMID 17110384]
3. adenylate cyclase activity, enabled by ADCY6 [PMID 17916776, PMID 23842570]
   output: 3',5'-cyclic AMP [PMID 17916776, PMID 23842570]
   part of: adenylate cyclase-activating G protein-coupled receptor signaling pathway [PMID 17110384]
   indirectly positively regulates (+) step 4 (NLRP3 signaling adaptor activity) [PMID 35025664]
4. signaling adaptor activity, enabled by NLRP3 [PMID 35114687, PMID 35254907]
   input: NLRP3 [PMID 35114687, PMID 35254907]
   occurs in: microtubule organizing center [PMID 28656979]
   part of: NLRP3 inflammasome complex assembly [PMID 35114687, PMID 35254907]

Gene products: ADCY6, GNAS, NLRP3, OR6A2